Automatic matches of the figure's words to Homo sapiens gene names (unchecked): ATP8A2, ADRA1D, CD69, KCNA1, COX7A2L, MAPRE2, MAPRE1, ANKS1B, CACNA1A, GOLGA3, MAPRE3, EA3

Caption: Proteome allocation can explain important biological phenomena. a Illustration of the physiological function of cAMP-dependent carbon catabolite repression (CCR) in allocating proteomic resources to meet growth demand adapted from ref. []. Under carbon limitation, catabolic genes (namely mass fraction of catabolic proteins ) are upregulated while anabolic genes (indicated by the mass fraction of anabolic proteins ) are downregulated with decreased growth rates. b Illustration of the overflow metabolism in fast-growing E. coli adapted from ref. []. The fraction of total proteome allocated to fermentation () and respiration () is different between slow growth (low carbon uptake) and fast growth (high carbon uptake). The key driver of such modulation of proteome resources lies in the much lower protein investment per ATP flux (yellow arrow) of the fermentation pathway compared with respiration. c Illustration of the coarse-grained model of diauxie and co-utilization of carbon sources adapted from ref. []. For diauxie, two group A sources (A1 and A2) can both supply precursor pools for biomass production but with different pathway efficiencies ( and ). The one with higher efficiency is preferred for maximal growth. If two precursor pools supply the biomass synthesis, each pool derives from an intermediate node M or N. Either intermediate node can draw flux from either of the two sources A and B. Co-utilization occurs under conditions where the efficiency for biomass production is highest when directly drawing carbon flux from source A to precursor Pool 1 and from source B to precursor Pool 2, i.e. the optimal overall efficiency would be
Paper: Understanding and mathematical modelling of cellular resource allocation in microorganisms: a comparative synthesis. Hong Zeng, et al. BMC Bioinformatics. 2021;22:467. PMC8479906, F3
Pathway figure: Understanding and mathematical modelling of cellular resource allocation in microorganisms: a comparative synthesis
